Organism: Escherichia coli (strain K12 / MC4100 / BW2952)

Member: Anhydro-N-acetylmuramic acid kinase, gene anmK (BWG_1455), UniProt C4ZYA3, EC 2.7.1.170
  1,6-anhydro-N-acetyl-beta-muramate + ATP + H2O = N-acetyl-D-muramate 6-phosphate + ADP + H(+) [RHEA:24952]
  Function: Catalyzes the specific phosphorylation of 1,6-anhydro-N-acetylmuramic acid (anhMurNAc) with the simultaneous cleavage of the 1,6-anhydro ring, generating MurNAc-6-P. Is required for the utilization of anhMurNAc either imported from the medium or derived from its own cell wall murein, and thus plays a role in cell wall recycling.
  Evidence for the pathway: by sequence model
Member: N-acetylmuramic acid 6-phosphate etherase, gene murQ (BWG_2190), UniProt C4ZVV9, EC 4.2.1.126
  N-acetyl-D-muramate 6-phosphate + H2O = N-acetyl-D-glucosamine 6-phosphate + (R)-lactate [RHEA:26410]
  Evidence for the pathway: by sequence model

Pathway: 1,6-anhydro-N-acetylmuramate degradation (amino-sugar metabolism) in Escherichia coli (strain K12 / MC4100 / BW2952).
